UPR signaling schematic
Unfolding the Role of Stress Response Signaling in Endocrine Resistant Breast Cancers. Robert Clarke, et al. Front Oncol. 2015;5:140. PMC4475795, F1

UPR signaling schematic. The UPR signaling pathway is an adaptive endoplasmic reticulum response. GRP78 unbinds from the three signaling arms (IRE1, PERK, ATF6) upon sensing the accumulation of unfolded proteins within the lumen of the endoplasmic reticulum. PERK is a type I transmembrane protein that phosphorylates the eukaryotic translation initiation factor 2 α-subunit (eIF2α). Induction of ATF4 regulates the expression of several genes, including the pro-apoptotic DNA damage-inducible transcript 3 (DDIT3; referred to as CHOP) and antioxidant signaling responses. ATF6 is a type-II transmembrane bZIP transcription factor in which Golgi localization signals are blocked by GRP78 binding. Dissociation of GRP78 from ATF6 results in translocation of ATF6 to the Golgi complex, and cleavage of ATF6 by the site-1 (SP1) and -2 proteases (SP2) to form its active p50 form. Several downstream targets of ATF6 include GRP78, GRP94, and GRP58. Activation of IRE1α enables the unconventional splicing of XBP1. Various downstream targets of XBP1(S) include p58IPK, ERAD signaling components, and several protein chaperones.

Possible Homo sapiens genes, matched automatically to the figure's text: EIF2A, ATF4, ATF6, SP1, SP2
